EC 2.5.1.48: cystathionine gamma-synthase (BRENDA) (part 1 of 2)
Reaction: O4-succinyl-L-homoserine + L-cysteine = L-cystathionine + succinate
Class: Transferases > Transferring alkyl or aryl groups, other than methyl groups > Transferring alkyl or aryl groups, other than methyl groups (only sub-subclass identified to date)
Synonyms: AtCGS, CGS, CGS1, CS,26, cystathionine synthase, cystathionine synthetase, cystathionine-gamma-synthase, EC 4.2.99.9, homoserine O-transsuccinylase, homoserine transsuccinylase, HTS, MetB, O-succinyl-L-homoserine succinate-lyase (adding cysteine), O-succinylhomoserine (Thiol)-lyase, O-succinylhomoserine synthase, O-succinylhomoserine synthetase, synthase, cystathionine gamma-
BRENDA pathways: cysteine metabolism; methionine metabolism
KEGG pathways: Biosynthesis of secondary metabolites; Cysteine and methionine metabolism; Glycine, serine and threonine metabolism; Selenocompound metabolism; Sulfur metabolism
MetaCyc pathways: L-cysteine biosynthesis III (from L-homocysteine); L-cysteine biosynthesis VI (reverse transsulfuration); L-methionine biosynthesis I; L-methionine biosynthesis II; S-methyl-5-thio-alpha-D-ribose 1-phosphate degradation II; S-methyl-5-thio-alpha-D-ribose 1-phosphate degradation III; homocysteine and cysteine interconversion

Yamagata, S.; D'Andrea, R.J.; Fujisaki, S.; Isaji, M.; Nakamura, K. Cloning and bacterial expression of the CYS3 gene encoding cystathionine gamma-lyase of Saccharomyces cerevisiae and the physicochemical and enzymatic properties of the protein (1993), J. Bacteriol., 175, 4800-4808.
Organisms: Saccharomyces cerevisiae
Subunits: tetramer (4 * 48000, SDS-PAGE)
Molecular weight: 48000 Da (4 * 48000, SDS-PAGE); 194000 Da (gel filtration)
Cloning: expression of the CYS3 gene in Escherichia coli, the protein shows activities of EC 4.4.1.1, EC 4.4.1.8, and EC 2.5.1.8

Martel, A.; Bouthier de la Tour, C.; le Goffic, F. Pyridoxal 5 phosphate binding site of Escherichia coli beta cystathionase and cystathionine gamma synthase comparison of their sequences (1987), Biochem. Biophys. Res. Commun., 147, 565-571.
Organisms: Escherichia coli, Salmonella enterica subsp. enterica serovar Typhimurium
Natural substrates and products: O-succinyl-L-homoserine + L-cysteine -> L-cystathionine + succinate [Salmonella enterica subsp. enterica serovar Typhimurium]; O-succinyl-L-homoserine + L-cysteine -> L-cystathionine + succinate (key intermediate in transsulfuration pathways) [Escherichia coli]
Cofactors: pyridoxal 5'-phosphate [Salmonella enterica subsp. enterica serovar Typhimurium]; pyridoxal 5'-phosphate (binding site) [Escherichia coli]

Giovanelli, J.; Mudd, S.H.; Datko, A.H.; Thompson, G.A. Effects of orthophosphate and adenosine 5'-phosphate on threonine synthase and cystathionine gamma-synthase of Lemna paucicostata Hegelm. 6746 (1986), Plant Physiol., 81, 577-583.
Organisms: Lemna aequinoctialis
Substrates and products: O-phospho-L-homoserine + L-cysteine -> L-cystathionine + phosphate

Nagasawa, T.; Kanzaki, H.; Yamada, H. Cystathionine gamma-lyase of Streptomyces phaeochromogenes. The occurrence of cystathionine gamma-lyase in filamentous bacteria and its purification and characterization (1984), J. Biol. Chem., 259, 10393-10403.
Organisms: Streptomyces phaeochromogenes
Substrates and products: O-acetyl-L-homoserine + L-cysteine -> L-cystathionine + acetate

Wiebers, J.L.; Garner, H.R. Acyl derivatives of homoserine as substrates for homocysteine synthesis in Neurospora crassa, yeast and Escherichia coli (1967), J. Biol. Chem., 242, 5644-5649.
Organisms: Escherichia coli
Substrates and products: O-succinyl-L-homoserine + L-cysteine -> L-cystathionine + succinate

Flavin, M.; Slaughter, C. Enzymatic synthesis of homocysteine or methionine directly from O-succinyl-homoserine (1967), Biochim. Biophys. Acta, 132, 400-405.
Organisms: Salmonella enterica subsp. enterica serovar Typhimurium
Reaction and mechanism: O4-succinyl-L-homoserine + L-cysteine = L-cystathionine + succinate (can also use hydrogen sulfide and methanethiol as substrates producing homocysteine and methionine respectively. In the absence of thiol, the enzyme can also catalyse beta,gamma-elimination to form 2-oxobutanoate, succinate and ammonia)
Natural substrates and products: O-succinyl-L-homoserine + L-cysteine -> L-cystathionine + succinate (essential step in bacterial methionine biosynthesis)
Substrates and products: O-succinyl-L-homoserine + CH3SH -> L-methionine + succinate; O-succinyl-L-homoserine + H2O -> succinate + 2-oxobutyrate + NH3 (gamma-elimination, in absence of L-cysteine); O-succinyl-L-homoserine + H2S -> L-homocysteine + succinate; O-succinyl-L-homoserine + L-cysteine -> L-cystathionine + succinate
KM: 0.05 mM for O-succinyl-L-homoserine (pH 7.3, 30°C, reaction with H2S); 0.07 mM for O-succinyl-L-homoserine (pH 7.3, 30°C, gamma-replacement reaction); 0.3 mM for O-succinyl-L-homoserine (pH 7.3, 30°C, gamma-elimination reaction); 3 mM for H2S (pH 7.3, 30°C, gamma-replacement reaction); 4 mM for O-succinyl-L-homoserine (pH 7.3, 30°C, gamma-replacement reaction); 9 mM for O-succinyl-L-homoserine (pH 7.3, 30°C, reaction wirh CH3SH); 100 mM for CH3SH (pH 7.3, 30°C, gamma-replacement reaction)

Guggenheim, S.; Flavin, M. Proton retention in the gamma-elimination reaction catalysed by cystathionine gamma-synthase (1968), Biochim. Biophys. Acta, 151, 664-669.
Organisms: Salmonella enterica subsp. enterica serovar Typhimurium
Substrates and products: O-succinyl-L-homoserine + H2O -> succinate + 2-oxobutyrate + NH3; O-succinyl-L-homoserine + L-cysteine -> L-cystathionine + succinate
Cofactors: pyridoxal 5'-phosphate

Kerr, D.; Flavin, M. Inhibition of cystathionine gamma-synthase by S-adenosylmethionine: A control mechanism for methionine synthesis in Neurospora (1969), Biochim. Biophys. Acta, 177, 177-179.
Organisms: Neurospora crassa
Natural substrates and products: O-succinyl-L-homoserine + L-cysteine -> L-cystathionine + succinate (methionine biosynthesis)
Substrates and products: O-succinyl-L-homoserine + L-cysteine -> L-cystathionine + succinate
Inhibitors (-): S-adenosyl-L-homocysteine; S-adenosyl-L-methionine (0.003 mM, 34% inhibition , 0.1 mM, 96% inhibition, physiological inhibitor)
Stability: EDTA and dithiothreitol stabilize

Guggenheim, S.; Flavin, M. Cystathionine gamma-synthase from Salmonella. Beta elimination and replacement reactions and inhibition by O-succinylserine (1969), J. Biol. Chem., 244, 3722-3727.
Organisms: Salmonella enterica subsp. enterica serovar Typhimurium
Substrates and products: O-succinyl-L-homoserine + H2O -> succinate + 2-oxobutyrate + NH3; O-succinyl-L-homoserine + L-cysteine -> L-cystathionine + succinate; O-succinyl-L-serine + H2O -> succinate + pyruvate + NH3 (beta-elimination); O-succinyl-L-serine + L-cysteine -> lanthionine + succinate; O-succinyl-L-serine + L-homocysteine -> succinate + L-cystathionine (beta-replacement, very low reaction rate)
Inhibitors (-): dithiothreitol (10% inhibition of beta-elimination from O-succinyl-L-serine); L-cysteine (complete inhibition of gamma-elimination and beta-elimination); L-homocysteine (partial inhibition of beta-elimination and gamma-elimination)
KM: 0.7 mM for O-Succinyl-L-serine (final, inhibited reaction phase); 1.2 mM for O-Succinyl-L-serine (initial reaction phase)
kcat: 0.133 s-1 for O-Succinyl-L-serine (gamma-replacement reaction, pH 8.2, 37°C); 1.5 s-1 for O-Succinyl-L-serine (gamma-elimination reaction, final, inhibited reaction phase, pH 7.3, 30°C); 3.83 s-1 for O-Succinyl-L-serine (gamma-elimination reaction, initial reaction phase, pH 7.3, 30°C); 4 s-1 for O-succinyl-L-homoserine (gamma-elimination reaction, pH 7.3, 30°C); 12.7 s-1 for O-succinyl-L-homoserine (gamma-elimination reaction , pH 8.2, 37°C); 63.3 s-1 for O-succinyl-L-homoserine (gamma-replacement reaction, pH 8.2, 37°C)
Specific activity: 18.7 µmol/min/mg (O-succinyl-L-homoserine + L-cysteine, gamma-replacement reaction)
pH optimum: 8.2 (O-succinyl-L-homoserine + H2O)
pH range: 6.5 (O-succinyl-L-homoserine + H2O, 12% of the reaction rate at pH 8.2); 6.5 (O-succinyl-L-serine + H2O, 28% of the reaction rate at pH 8.2)

Guggenheim, S.; Flavin, M. Cystathionine gamma-synthase. A pyridoxal phosphate enzyme catalyzing rapid exchanges of beta and alpha hydrogen atoms in amino acids (1969), J. Biol. Chem., 244, 6217-6227.
Organisms: Salmonella enterica subsp. enterica serovar Typhimurium
Natural substrates and products: O-succinyl-L-homoserine + L-cysteine -> L-cystathionine + succinate (essential step in bacterial methionine biosynthesis)
Substrates and products: L-cystathionine + H2O -> L-homocysteine + NH3 + pyruvate (beta-elimination); L-cystathionine + H2O -> L-cysteine + NH3 + 2-oxobutyrate (beta-elimination); L-cystathionine + L-cysteine -> L-cystathionine + L-cysteine (product: observed via 35S-exchange); O-succinyl-L-homoserine + H2O -> succinate + 2-oxobutyrate + NH3 (gamma-elimination, in absence of L-cysteine); O-succinyl-L-homoserine + L-cysteine -> L-cystathionine + succinate
Cofactors: pyridoxal 5'-phosphate (Km: 0.00004 mM)
Inhibitors (-): L-cysteine (inhibition of beta-elimination)
Specific activity: 10.5 µmol/min/mg (O-succinyl-L-homoserine + L-cysteine, gamma-replacement reaction)

Kaplan, M.; Guggenheim, S. Cystathionine gamma-synthase (Salmonella) (1971), Methods Enzymol., 17B, 425-433.
Organisms: Salmonella enterica subsp. enterica serovar Typhimurium
Substrates and products: O-acetyl-L-homoserine + L-cysteine -> L-cystathionine + acetate (gamma-replacement); O-succinyl-L-homoserine + CH3SH -> L-methionine + succinate; O-succinyl-L-homoserine + H2O -> succinate + 2-oxobutyrate + NH3; O-succinyl-L-homoserine + H2S -> L-homocysteine + succinate; O-succinyl-L-homoserine + L-cysteine -> L-cystathionine + succinate
Cofactors: pyridoxal 5'-phosphate (4 mol tightly bound per mol of enzyme)
Inhibitors (-): beta-mercaptopropionate (competitive inhibitor of gamma-replacement reaction); chloromercuriphenylsulfonate (inhibition of gamma-elimination); cystathionine (competitive, gamma-elimination); D-cysteine (inhibition of gamma-elimination); L-homocysteine; N-ethylmaleimide (inhibition of gamma-elimination)
Specific activity: 18.2 µmol/min/mg
Molecular weight: 160000 Da (sedimentation equilibrium centrifugation)
Storage: -15°C, protein concentration 10 mg/ml, 6-12 months stable
Purification: 80% homogenous

Posner B.I. Cystathionine-synthase: studies on the replacement reaction (1972), Biochim. Biophys. Acta, 276, 277-283.
Organisms: Salmonella enterica subsp. enterica serovar Typhimurium
Substrates and products: O-succinyl-L-homoserine + beta-mercaptopropionate -> S-carboxyethyl-L-homocysteine + succinate; O-succinyl-L-homoserine + H2O -> succinate + 2-oxobutyrate + NH3; O-succinyl-L-homoserine + L-cysteine -> L-cystathionine + succinate
Inhibitors (-): beta-mercaptopropionate (also a substrate for gamma-replacement reaction)
KM: kinetic analysis of the reaction O-succinyl-L-homoserine + beta-mercaptopropionate

Posner, B.I.; Flavin, M. Cystathionine -synthase. Studies of hydrogen exchange reactions (1972), J. Biol. Chem., 247, 6402-6411.
Organisms: Salmonella enterica subsp. enterica serovar Typhimurium
Substrates and products: exchange of tritium from water into both alpha and beta positions of a wide variety of amino acids which are otherwise no substrates; O-acetyl-L-homoserine + L-cysteine -> L-cystathionine + acetate; O-succinyl-L-homoserine + H2O -> succinate + 2-oxobutyrate + NH3; O-succinyl-L-homoserine + L-cysteine -> L-cystathionine + succinate; O-succinyl-L-serine + H2O -> succinate + pyruvate + NH3 (beta-elimination); O-succinyl-L-serine + L-homocysteine -> succinate + L-cystathionine (beta-replacement, very low reaction rate)

Posner, B.I.; Flavin, M. Cystathionine -synthase. The nature of intramolecular proton shifts in the elimination reaction (1972), J. Biol. Chem., 247, 6412-6419.
Organisms: Salmonella enterica subsp. enterica serovar Typhimurium
Substrates and products: O-succinyl-L-homoserine + H2O -> succinate + 2-oxobutyrate + NH3; O-succinyl-L-homoserine + L-cysteine -> L-cystathionine + succinate

Marcotte,P.; Walsh, C. Active site-directed inactivation of cystathionine gamma-synthetase and glutamic pyruvic transaminase by propargylglycine (1975), Biochem. Biophys. Res. Commun., 62, 677-682.
Organisms: Salmonella enterica subsp. enterica serovar Typhimurium
Substrates and products: O-succinyl-L-homoserine + H2O -> succinate + 2-oxobutyrate + NH3; O-succinyl-L-homoserine + L-cysteine -> L-cystathionine + succinate
Cofactors: pyridoxal 5'-phosphate
Inhibitors (-): propargylglycine (i.e. 2-amino-4-pentynoate)

Thompson, G.A.; Datko, A.H.; Mudd, S.H. Methionine synthesis in Lemna. Inhibition of cystathionine gamma-synthase by propargylglycine (1982), Plant Physiol., 70, 1347-1352.
Organisms: Lemna aequinoctialis
Substrates and products: O-phospho-L-homoserine + L-cysteine -> L-cystathionine + phosphate; O-succinyl-L-homoserine + L-cysteine -> L-cystathionine + succinate
Inhibitors (-): propargylglycine (pseudo-first order inactivation kinetics)

Tran, S.V.; Schaeffer, E.; Bertrand, O.; Mariuzza, R.; Ferrara, P. Appendix. Purification, molecular weight, and NH2-terminal sequence of cystathionine gamma-synthase of Escherichia coli (1983), J. Biol. Chem., 258, 14872-14873.
Organisms: Escherichia coli
Substrates and products: O-succinyl-L-homoserine + H2O -> succinate + 2-oxobutyrate + NH3
Specific activity: 10 µmol/min/mg
Subunits: tetramer (4 * 40000, SDS-PAGE)
Molecular weight: 40000 Da (4 * 40000, SDS-PAGE); 160000 Da (gel filtration)

Kanzaki, H.; Kobayashi, M.; Nagasawa, T.; Yamada, H. Distribution to two kinds of cystathionine gamma-synthase in various bacteria (1987), FEMS Microbiol. Lett., 33, 65-68.
Organisms: Acinetobacter calcoaceticus, Escherichia coli, Pectobacterium carotovorum, Pseudomonas dacunhae, Pseudomonas putida, Salmonella enterica subsp. enterica serovar Typhimurium, Agrobacterium tumefaciens, Bacillus pumilus, Bacillus subtilis, Lysinibacillus sphaericus, Alcaligenes faecalis, Aneurinibacillus aneurinilyticus
Protein: enzyme type I, preference for O-succinyl-L-homoserine + L-cysteine as substrates [Acinetobacter calcoaceticus, Escherichia coli, Pectobacterium carotovorum, Pseudomonas dacunhae, Pseudomonas putida, Salmonella enterica subsp. enterica serovar Typhimurium]; enzyme type II, preference for O-acetyl-L-homoserine + L-cysteine as substrates [Agrobacterium tumefaciens, Bacillus pumilus, Bacillus subtilis, Lysinibacillus sphaericus]; two enzymes: enzyme type I, preference for O-succinyl-L-homoserine + L-cysteine as substrates and enzyme type II, preference for O-acetyl-L-homoserine + L-cysteine as substrates [Alcaligenes faecalis]
Substrates and products: O-acetyl-L-homoserine + L-cysteine -> L-cystathionine + acetate [Salmonella enterica subsp. enterica serovar Typhimurium, Alcaligenes faecalis, Bacillus subtilis, Lysinibacillus sphaericus, Bacillus pumilus, Agrobacterium tumefaciens, Aneurinibacillus aneurinilyticus]; O-succinyl-L-homoserine + L-cysteine -> L-cystathionine + succinate [Salmonella enterica subsp. enterica serovar Typhimurium, Alcaligenes faecalis, Escherichia coli, Lysinibacillus sphaericus, Pseudomonas putida, Acinetobacter calcoaceticus, Pectobacterium carotovorum, Pseudomonas dacunhae]

Kanzaki, H.; Kobayashi, M.; Nagasawa, T.; Yamada, H. Purification and characterization of cystathionine gamma-synthase type II from Bacillus sphaericus (1987), Eur. J. Biochem., 163, 105-112.
Organisms: Lysinibacillus sphaericus
Substrates and products: beta-elimination and gamma-elimination barely catalyzed; O-acetyl-L-homoserine + 2-mercaptoethanol -> S-hydroxyethyl-L-homocysteine + acetate (150% relative activity to O-acetyl-L-homoserine + L-cysteine); O-acetyl-L-homoserine + 2-mercaptopropionate -> S-methylcarboxymethyl-L-homocysteine + acetate (50% relative activity to O-acetyl-L-homoserine + L-cysteine); O-acetyl-L-homoserine + 3-mercaptopropionate -> S-carboxyethyl-L-homocysteine + acetate (65% relative activity to O-acetyl-L-homoserine + L-cysteine); O-acetyl-L-homoserine + allyl mercaptan -> S-allyl-L-homocysteine + acetate (4% relative activity to O-acetyl-L-homoserine + L-cysteine); O-acetyl-L-homoserine + benzyl mercaptan -> S-benzyl-L-homocysteine + acetate (41% relative activity to O-acetyl-L-homoserine + L-cysteine); O-acetyl-L-homoserine + CH3SH -> L-methionine + acetate (11% relative activity to O-acetyl-L-homoserine + L-cysteine); O-acetyl-L-homoserine + D-Cys -> D-allocystathionine + acetate (101% relative activity to O-acetyl-L-homoserine + L-cysteine); O-acetyl-L-homoserine + D-homocysteine -> meso-homolanthionine + acetate (125% relative activity to O-acetyl-L-homoserine + L-cysteine); O-acetyl-L-homoserine + ethyl mercaptan -> L-thionine + acetate (24% relative activity to O-acetyl-L-homoserine + L-cysteine); O-acetyl-L-homoserine + isobutyl mercaptan -> S-isobutyl-L-homocysteine + acetate (13% relative activity to O-acetyl-L-homoserine + L-cysteine); O-acetyl-L-homoserine + isopropyl mercaptan -> S-isopropyl-L-homocysteine + acetate (1% relative activity to O-acetyl-L-homoserine + L-cysteine); O-acetyl-L-homoserine + L-Cys ethyl ester -> S-[(2R)-2-amino-3-ethoxy-3-oxopropyl]-L-homocysteine + acetate (15% relative activity to O-acetyl-L-homoserine + L-cysteine; product: i.e. L-cystathionine monoethyl ester + acetate); O-acetyl-L-homoserine + L-Cys methyl ester -> S-(L-2-amino-2-methoxycarbonyl)-L-homocysteine + acetate (20% relative activity to O-acetyl-L-homoserine + L-cysteine; product: i.e. L-cystathionine monomethyl ester + acetate); O-acetyl-L-homoserine + L-cysteine -> L-cystathionine + acetate; O-acetyl-L-homoserine + L-homocysteine -> L-homolanthionine + acetate (92% relative activity to O-acetyl-L-homoserine + L-cysteine); O-acetyl-L-homoserine + m-thiocresol -> S-m-tolyl-L-homocysteine + acetate (150% relative activity to O-acetyl-L-homoserine + L-cysteine); O-acetyl-L-homoserine + N-acetyl-L-Cys -> S-(L-acetylamino-2-carboxyethyl)-L-homocysteine + acetate (12% relative activity to O-acetyl-L-homoserine + L-cysteine; product: i.e. mono-N-acetyl-L-cystathionine + acetate); O-acetyl-L-homoserine + n-butyl mercaptan -> S-n-butyl-L-homocysteine + acetate (5% relative activity to O-acetyl-L-homoserine + L-cysteine); O-acetyl-L-homoserine + n-propyl mercaptan -> S-n-propyl-L-homocysteine + acetate (13% relative activity to O-acetyl-L-homoserine + L-cysteine); O-acetyl-L-homoserine + o-thiocresol -> S-o-tolyl-L-homocysteine + acetate (3% relative activity to O-acetyl-L-homoserine + L-cysteine); O-acetyl-L-homoserine + p-nitrothiophenol -> S-p-nitrophenyl-L-homocysteine + acetate (41% relative activity to O-acetyl-L-homoserine + L-cysteine); O-acetyl-L-homoserine + p-thiocresol -> S-p-tolyl-L-homocysteine + acetate (25% relative activity to O-acetyl-L-homoserine + L-cysteine); O-acetyl-L-homoserine + phenyl mercaptan -> S-phenyl-L-homocysteine + acetate (98% relative activity to O-acetyl-L-homoserine + L-cysteine); O-acetyl-L-homoserine + S2- -> L-homocysteine + acetate (163% relative activity to O-acetyl-L-homoserine + L-cysteine); O-acetyl-L-homoserine + sec-butyl mercaptan -> S-sec-butyl-L-homocysteine + acetate (5% relative activity to O-acetyl-L-homoserine + L-cysteine); O-acetyl-L-homoserine + tert-butyl mercaptan -> S-tert-butyl-L-homosysteine + acetate (2% relative activity to O-acetyl-L-homoserine + L-cysteine); O-acetyl-L-homoserine + thioacetic acid -> S-acetyl-L-homocysteine + acetate (3% relative activity to O-acetyl-L-homoserine + L-cysteine)
Substrates and products: O-acetyl-L-homoserine + thioglycolate ethyl ester -> S-ethoxycarbonyl-L-homocysteine + acetate (348% relative activity to O-acetyl-L-homoserine + L-cysteine); O-acetyl-L-homoserine + thioglycolate n-butyl ester -> S-n-butoxycarbonyl-L-homocysteine + acetate (274% relative activity to O-acetyl-L-homoserine + L-cysteine); O-acetyl-L-homoserine + thiosalicylic acid -> S-o-carboxyphenyl-L-homocysteine + acetate (63% relative activity to O-acetyl-L-homoserine + L-cysteine); O-malonyl-L-homoserine + L-cysteine -> L-cystathionine + malonate (14% relative activity to O-acetyl-L-homoserine + L-cysteine); O-phenyl-L-homoserine + L-cysteine -> L-cystathionine + phenol (1% relative activity to O-acetyl-L-homoserine + L-cysteine); O-succinyl-L-homoserine + L-cysteine -> L-cystathionine + succinate
Cofactors: pyridoxal 5'-phosphate (4 mol per mol of enzyme, Km: 0.021 mM)
Inhibitors (-): 3-Methyl-2-benzothiazolinone hydrazone; D-cycloserine; hydroxylamine; not inhibited by p-chloromercuribenzoate, iodoacetate, N-ethylmaleimide, 5,5'-dithiobis(2-nitrobenzoate), NaCN; phenylhydrazine; Semicarbazide
Specific activity: 118 µmol/min/mg
Subunits: tetramer (4 * 43000, SDS-PAGE)
Molecular weight: 43000 Da (4 * 43000, SDS-PAGE); 165000 Da (gel filtration)
pH optimum: 7.5
Temperature optimum: 40 °C
Storage: -20°C, 10 mM potassium phosphate buffer, pH 7.5, 50% glycerol

Kanzaki, H.; Kobayashi, M.; Nagasawa, T.; Yamada, H. Production of L-cystathionine using bacterial cystathionine gamma-synthase (1987), Appl. Microbiol. Biotechnol., 25, 322-326.
Organisms: Lysinibacillus sphaericus, Pectobacterium carotovorum
Substrates and products: O-acetyl-L-homoserine + L-cysteine -> L-cystathionine + acetate [Pectobacterium carotovorum]; O-succinyl-L-homoserine + L-cysteine -> L-cystathionine + succinate [Lysinibacillus sphaericus, Pectobacterium carotovorum]
KM: 4.07 mM for L-cysteine [Pectobacterium carotovorum]; 45.5 mM for O-succinyl-L-homoserine [Lysinibacillus sphaericus, Pectobacterium carotovorum]; 64.5 mM for O-acetyl-L-homoserine [Lysinibacillus sphaericus, Pectobacterium carotovorum]
pH optimum: 7.5-8 [Lysinibacillus sphaericus, Pectobacterium carotovorum]
Temperature optimum: 40 °C [Lysinibacillus sphaericus]; 50 °C [Pectobacterium carotovorum]
Application: synthesis (production of L-cystathionine) [Lysinibacillus sphaericus, Pectobacterium carotovorum]

Dawson, J.C.; Anderson, J.W. Comparative enzymology of cystathionine and selenocystathionine synthesis of selenium-accumulator and non-accumulator plants (1989), Phytochemistry, 28, 51-55.
Organisms: Astragalus bisulcatus, Astragalus hamosus, Astragalus racemosus, Astragalus sinicus, Neptunia amplexicaulis
Substrates and products: O-phospho-L-homoserine + L-cysteine -> L-cystathionine + phosphate [Astragalus bisulcatus, Astragalus racemosus, Astragalus sinicus, Neptunia amplexicaulis, Astragalus hamosus]; O-phospho-L-homoserine + L-selenocysteine -> selenocystathionine + phosphate [Astragalus racemosus]; O-phospho-L-serine + L-cysteine -> ? [Astragalus racemosus]
KM: 0.07 mM for L-selenocysteine [Astragalus racemosus]; 0.14 mM for L-cysteine [Astragalus racemosus]; 2.85 mM for O-phospho-L-serine [Astragalus racemosus]
Source tissue: leaf [Astragalus bisulcatus, Astragalus racemosus, Astragalus sinicus, Neptunia amplexicaulis, Astragalus hamosus]

Brzovic, P.; Litzenberger Holbrook, E; Greene, R.C.; Dunn, M.F. Reaction mechanism of Escherichia coli cystathionine gamma-synthase: direct evidence for a pyridoxamine derivative of vinylglyoxylate as a key intermediate in pyridoxal phosphate dependent gamma-elimination and gamma-replacement reactions (1990), Biochemistry, 29, 442-451.
Organisms: Salmonella enterica subsp. enterica serovar Typhimurium
Substrates and products: O-succinyl-L-homoserine + H2O -> succinate + 2-oxobutyrate + NH3; O-succinyl-L-homoserine + L-cysteine -> L-cystathionine + succinate

Litzenberger Holbrook, E.; Greene, R.C.; Heilig Krueger, J. Purification and properties of cystathionine gamma-synthase from overproducing strains of Escherichia coli (1990), Biochemistry, 29, 435-442.
Organisms: Escherichia coli, Salmonella enterica subsp. enterica serovar Typhimurium
Substrates and products: O-succinyl-L-homoserine + H2O -> succinate + 2-oxobutyrate + NH3 [Salmonella enterica subsp. enterica serovar Typhimurium, Escherichia coli]; O-succinyl-L-homoserine + L-cysteine -> L-cystathionine + succinate [Salmonella enterica subsp. enterica serovar Typhimurium, Escherichia coli]
Cofactors: pyridoxal 5'-phosphate [Salmonella enterica subsp. enterica serovar Typhimurium]; pyridoxal 5'-phosphate (4 mol per tetrameric holoenzyme) [Escherichia coli]
KM: 0.33 mM for O-succinyl-L-homoserine (pH 8.2, 25°C, gamma-elimination reaction) [Escherichia coli]
kcat: 7.67 s-1 for cystathionine (pH 8.2, 25°C, 460 mol product formed per mol of subunit) [Escherichia coli]
Specific activity: 9 µmol/min/mg [Escherichia coli]
Subunits: tetramer (4 * 39000, SDS-PAGE) [Escherichia coli]; tetramer (4 * 41503, calculation from sequence of DNA) [Escherichia coli]
Molecular weight: 39000 Da (4 * 39000, SDS-PAGE) [Escherichia coli]; 41503 Da (4 * 41503, calculation from sequence of DNA) [Escherichia coli]; 160000 Da [Salmonella enterica subsp. enterica serovar Typhimurium]; 160000 Da (sedimentation equilibrium centrifugation) [Escherichia coli]

Homer, R.J.; Kim, M.S.; LeMaster, D.M. The use of cystathionine gamma-synthase in the production of alpha and chiral beta deuterated amino acids (1993), Anal. Biochem., 215, 211-215.
Organisms: Escherichia coli, Salmonella enterica subsp. enterica serovar Typhimurium
Substrates and products: catalyzes alpha or beta proton exchange with a number of amino acids and L-allylglycine [Escherichia coli]
Inhibitors (-): propargylglycine [Salmonella enterica subsp. enterica serovar Typhimurium]
Application: synthesis (production of alpha or beta deuterated amino acids) [Escherichia coli]

Ono, B.I.; Ishi, N.; Naito, K.; Miyoshi, S.I.; Shinoda, S.; Yamamoto, S.; Ohmori, S. Cystathionine gamma-lyase of Saccharomyces cerevisiae: structural gene and cystathionine gamma-synthase activity (1993), Yeast, 9, 389-397.
Organisms: Saccharomyces cerevisiae
Substrates and products: O-succinyl-L-homoserine + L-cysteine -> L-cystathionine + succinate
Subunits: tetramer (4 * 41200, SDS-PAGE)
Molecular weight: 41200 Da (4 * 41200, SDS-PAGE)
Purification: simultaneous purification of EC 4.4.1.1 and EC 4.2.99.2

Kreft, B.D.; Townsend, A.; Pohlenz, H.D.; Laber, B. Purification and properties of cystathionine gamma-synthase from wheat (Triticum aestivum L.) (1994), Plant Physiol., 104, 1215-1220.
Organisms: Triticum aestivum
Protein: wheat
Reaction and mechanism: O4-succinyl-L-homoserine + L-cysteine = L-cystathionine + succinate (ping-pong mechanism)
Substrates and products: O-phospho-L-homoserine + L-cysteine -> L-cystathionine + phosphate; O-phospho-L-homoserine + L-cysteine ethyl ester -> S-[(2R)-2-amino-3-ethoxy-3-oxopropyl]-L-homocysteine + phosphate (1% relative activity to O-phospho-L-homoserine + L-cysteine); O-phospho-L-homoserine + L-cysteine methyl ester -> S-(L-2-amino-2-methoxycarbonyl)-L-homocysteine + phosphate (15% relative activity to O-phospho-L-homoserine + L-cysteine); O-phospho-L-homoserine + S2- -> L-homocysteine + phosphate (13% relative activity to O-phospho-L-homoserine + L-cysteine)
Cofactors: pyridoxal 5'-phosphate
Inhibitors (-): (Z)-3-(2-phosphonethen-1-yl)pyridine-2-carboxylic acid (Ki: 0.04 mM); 4-(phosphonomethyl)pyridine-2-carboxylic acid (Ki: 0.045 mM); aminooxyacetic acid; DL-(E)-2-amino-5-phosphono-3-pentenoic acid (Ki: 0.0011 mM); hydroxylamine; no inhibition by 2-amino-1-hydroxycyclobutane-1-acetic acid; propargylglycine; S-adenosyl-L-methionine (9.5 mM, 50% inhibition)
Ki: 0.0011 mM for DL-(E)-2-amino-5-phosphono-3-pentenoic acid (pH 7.5, 37°C); 0.04 mM for (Z)-3-(2-phosphonethen-1-yl)pyridine-2-carboxylic acid (pH 7.5, 37°C); 0.045 mM for 4-(phosphonomethyl)pyridine-2-carboxylic acid (pH 7.5, 37°C); 9.5 mM for S-adenosyl-L-methionine (pH 7.5, 37°C)
KM: 0.5 mM for L-cysteine (pH 7.5, 37°C); 3.6 mM for O-phospho-L-homoserine (pH 7.5, 37°C)
Localisation: chloroplast
Source tissue: seed
pH optimum: 7.5

Ravanel, S.; Droux, M.; Douce, R. Methionine biosynthesis in higher plants. I. Purification and characterization of cystathionine gamma-synthase from spinach chloroplasts (1995), Arch. Biochem. Biophys., 316, 572-584.
Organisms: Spinacia oleracea
Protein: spinach
Substrates and products: L-cystathionine + H2O -> L-homocysteine + NH3 + pyruvate; O-phospho-L-homoserine + L-cysteine -> L-cystathionine + phosphate; O-phospho-L-homoserine + S2- -> L-homocysteine + phosphate; O-succinyl-L-homoserine + L-cysteine -> L-cystathionine + succinate
Inhibitors (-): propargylglycine
KM: 0.18 mM for L-cysteine (pH 7.5, 30°C); 0.6 mM for S2- (pH 7.5, 30°C); 1.4 mM for O-phospho-L-homoserine (pH 7.5, 30°C); 13.34 mM for O-succinyl-L-homoserine (pH 7.5, 30°C)
Specific activity: 13.11 µmol/min/mg
Localisation: chloroplast
Source tissue: leaf
Post-translational modification: proteolytic modification (the 50000 Da polypeptide may be derived from the 53000 Da polypeptide by proteolysis)
Subunits: tetramer (4 * 50000 or 2 * 50000 + 2 * 53000, SDS-PAGE)
Molecular weight: 50000 Da (4 * 50000 or 2 * 50000 + 2 * 53000, SDS-PAGE); 53000 Da (4 * 50000 or 2 * 50000 + 2 * 53000, SDS-PAGE); 215000 Da (gel filtration)
pH optimum: 7.4
Storage: -20°C, 20 mM MOPS-NaOH, pH 7.5, 1 mM EDTA, 1 mM DTT, 10% v/v glycerol, 5 days, 50% loss of activity

Clausen, T.; Huber, R.; Prade, L.; Wahl, M.C.; Messerschmidt, A. Crystal structure of Escherichia coli cystathionine gamma-synthase at 1.5 A resolution (1998), EMBO J., 17, 6827-6838.
Organisms: Escherichia coli
Protein: metB (P00935)
Crystal structure: crystal structure at 1.5 A resulution

Ravanel, S.; Gakiere, B.; Job, D.; Douce, R. Cystathionine gamma-synthase from Arabidopsis thaliana: purification and biochemical characterization of the recombinant enzyme overexpressed in Escherichia coli (1998), Biochem. J., 331, 639-648.
Organisms: Arabidopsis thaliana
Cloning: expression in Escherichia coli

Ominato, K.; Akita, H.; Suzuki, A.; Kijima, F.; Yoshino, T.; Yoshino, M.; Chiba, Y.; Onouchi, H.; Naito, S. Identification of a short highly conserved amino acid sequence as the functional region required for posttranscriptional autoregulation of the cystathionine gamma-synthase gene in Arabidopsis (2002), J. Biol. Chem., 277, 36380-36386.
Organisms: Solanum tuberosum
Natural substrates and products: O-succinyl-L-homoserine + L-cysteine -> L-cystathionine + succinate (the expression of the enzyme is light-inducible)
Substrates and products: O-succinyl-L-homoserine + L-cysteine -> L-cystathionine + succinate
Source tissue: flower; leaf (mature); root (low activity); stem (low activity); stolon (low activity); tuber (low activity)
Cloning: the truncated cDNA without putative leader peptide, when cloned into a bacterial expression vector, complements the Escherichia coli metB1 mutant strain LE392

Hwang, B.J.; Kim, Y.; Kim, H.B.; Hwang, H.J.; Kim, J.H.; Lee, H.S. Analysis of Corynebacterium glutamicum methionine biosynthetic pathway: isolation and analysis of metB encoding cystathionine gamma-synthase: Isolation and analysis of metB encoding cystathionine gamma synthase (1999), Mol. Cells, 9, 300-308.
Organisms: Corynebacterium glutamicum
Natural substrates and products: O-succinyl-L-homoserine + L-cysteine -> L-cystathionine + succinate (the second enzyme of the methionine biosynthetic pathway)
Substrates and products: O-succinyl-L-homoserine + L-cysteine -> L-cystathionine + succinate
Specific activity: 3.7 µmol/min/mg (plasmid pSL109); 37 µmol/min/mg (plasmid pSL123)
Subunits: x * 41655, SDS-PAGE
Molecular weight: 41655 Da (x * 41655, SDS-PAGE)
Cloning: expression in Escherichia coli

Clausen, T.; Wahl, M.C.; Messerschmidt, A.; Huber, R.; Fuhrmann, J.C.; Laber, B.; Streber, W.; Steegborn, C. Cloning, purification, and characterization of cystathionine g-synthase from Nicotiana tabacum (1999), Biol. Chem., 380, 1237-1242.
Organisms: Nicotiana tabacum
Reaction and mechanism: O4-succinyl-L-homoserine + L-cysteine = L-cystathionine + succinate (ping-pong mechanism)
Natural substrates and products: O-succinyl-L-homoserine + L-cysteine -> L-cystathionine + succinate (the enzyme catalyzes the first reaction specific for methionine biosynthesis)
Substrates and products: O-acetyl-L-homoserine + L-Cys methyl ester -> S-(L-2-amino-2-methoxycarbonyl)-L-homocysteine + acetate (26% of the activity with L-Cys); O-phospho-L-homoserine + L-cysteine -> L-cystathionine + phosphate; O-succinyl-L-homoserine + 2-mercaptoethanol -> S-ethyl-L-homocysteine + succinate (32% of the activity with L-cysteine); O-succinyl-L-homoserine + D-cysteine -> ? (20% of the activity with L-cysteine); O-succinyl-L-homoserine + sodium sulfide -> L-homocysteine + sodium succinate (62% of the activity with L-cysteine)
Cofactors: pyridoxal 5'-phosphate (enzyme is dependent on)
Inhibitors (-): (Z)-3-(2-phosphonoethen-1-yl)pyridine-2-carboxylic acid; 3-(phosphonomethyl)pyridine-2-carboxylic acid; 4-(phosphonomethyl)pyridine-2-carboxylic acid; DL-(E)-2-amino-5-phosphono-3-pentenoic acid; DL-propargylglycine (irreversible)
Ki: 0.018 mM for DL-propargylglycine; 0.027 mM for DL-(E)-2-amino-5-phosphono-3-pentenoic acid; 0.2 mM for 3-(phosphonomethyl)pyridine-2-carboxylic acid; 0.3 mM for 4-(phosphonomethyl)pyridine-2-carboxylic acid; 0.45 mM for (Z)-3-(2-phosphonoethen-1-yl)pyridine-2-carboxylic acid
KM: 0.23 mM for L-cysteine; 0.55 mM for Sodium sulfide; 0.89 mM for L-cysteine methyl ester; 2.6 mM for 2-mercaptoethanol; 7.1 mM for O-phospho-L-homoserine
Cloning: overexpression in Escherichia coli
Purification: recombinant enzyme